PHOSPHO-NARP (cpd29510) in ModelSEED biochemistry

Formed in:
- NARP-MONOMER + PHOSPHO-NARQ <=> NARQ-MONOMER + PHOSPHO-NARP (rxn28028)
- NARP-MONOMER + PHOSPHO-NARX <=> NARX-MONOMER + PHOSPHO-NARP (rxn28029)